MNXR170366: (2R,3S)-2-alkyl-3-hydroxyalkanoate:NADP+ oxidoreductase

Reaction: H(+) (MNXM1) + NADPH (MNXM738702) + an (R)-2-alkyl-3-oxoalkanoate (MNXM742185) = NADP(+) (MNXM5) + a (2R,3S)-2-alkyl-3-hydroxyalkanoate (MNXM742184)
Mass and charge balanced.
Compounds:
- H(+) (MNXM1; mnx:PROTON), H, charge 1, SMILES [H+]
- NADPH (MNXM738702; chebi:57783), C21H26N7O17P3, charge -4, SMILES NC(=O)C1=CN([C@@H]2O[C@H](COP(=O)([O-])OP(=O)([O-])OC[C@H]3O[C@@H](N4C=NC5=C4N=CN=C5N)[C@H](OP(=O)([O-])[O-])[C@@H]3O)[C@@H](O)[C@H]2O)C=CC1
- an (R)-2-alkyl-3-oxoalkanoate (MNXM742185; chebi:138341), C3HO3*2, charge -1, SMILES [*]C(=O)[C@@H]([*])C(=O)[O-]
- NADP(+) (MNXM5; chebi:58349), C21H25N7O17P3, charge -3, SMILES NC(=O)C1=CC=C[N+]([C@@H]2O[C@H](COP(=O)([O-])OP(=O)([O-])OC[C@H]3O[C@@H](N4C=NC5=C4N=CN=C5N)[C@H](OP(=O)([O-])[O-])[C@@H]3O)[C@@H](O)[C@H]2O)=C1
- a (2R,3S)-2-alkyl-3-hydroxyalkanoate (MNXM742184; chebi:138340), C3H3O3*2, charge -1, SMILES [*][C@H](O)[C@@H]([*])C(=O)[O-]
EC numbers: 1.1.1.412 (2-alkyl-3-oxoalkanoate reductase)

The same reaction in each source database:
- KEGG R11774 ((2R,3S)-2-alkyl-3-hydroxyalkanoate:NADP+ oxidoreductase): (2R,3S)-2-Alkyl-3-hydroxyalkanoate + NADP+ <=> (R)-2-Alkyl-3-oxoalkanoate + NADPH + H+
- Rhea 54796: a (2R,3S)-2-alkyl-3-hydroxyalkanoate + NADP(+) = an (R)-2-alkyl-3-oxoalkanoate + NADPH + H(+)
